Thermodynamics of the reactions of a-glucosidase (EC 3.2.1.20), NIST TECRDB

maltose(aq) + H2O(l) = 2 D-glucose(aq)
  Tewari Y.B.; Goldberg R.N.; J. Biol. Chem.; 264 3966 (1989). Method: calorimetry. Buffer: sodium acetate (0.1 mol dm-3).
  - ΔH -4.02 kJ/mol, T 298.15 K, pH 5.65
  - ΔH -3.74 kJ/mol, T 304.55 K, pH 5.65
D-turanose(aq) + H2O(l) = D-glucose(aq) + D-fructose(aq)
  Tewari Y.B.; Goldberg R.N.; Biophys. Chem.; 40 59 (1991). Method: calorimetry. Buffer: sodium acetate (0.1 mol dm-3).
  - ΔH -2.68 kJ/mol, T 298.15 K, pH 5.65